Caption: Metabolic pathway of pyruvate to ethanol in T. saccharolyticum. Black arrows represent the metabolic pathways; blue arrows represent the cofactor involved in the pathway. LDH lactate dehydrogenase, PFL pyruvate formate-lyase, PFOR pyruvate ferredoxin oxidoreductase, ALDH acetaldehyde dehydrogenase, ADH alcohol dehydrogenase. ALDH and ADH were thought to be catalyzed by bifunctional alcohol dehydrogenase in T. saccharolyticum.
Paper: Physiological roles of pyruvate ferredoxin oxidoreductase and pyruvate formate-lyase in Thermoanaerobacterium saccharolyticum JW/SL-YS485. Jilai Zhou, et al. Biotechnol Biofuels. 2015;8:138. PMC4570089, Fig. 1
Pathway figure: Metabolic pathway of pyruvate to ethanol in T
